Pathway figure: Complexes formed by mutant p53 and their roles in breast cancer.
Paper: Complexes formed by mutant p53 and their roles in breast cancer. Arianna Bellazzo, et al. Breast Cancer (Dove Med Press). 2018;10:101-112. PMC6011883, F2
Automatic matches of the figure's words to Homo sapiens gene names (unchecked): TNF, INSR, AKT1, DAB2IP, RAC1, SENP1
Automatic matches of the figure's words to Mus musculus gene names (unchecked): Tnf, Insr, Akt1, Dab2ip, Rac1, Senp1

Caption: Mutant p53 (mutp53) forms complexes with cytoplasmic mediators of signal transduction.Notes: (A) Mutp53 binds and inhibits the tumor suppressor DAB2IP in the cytoplasm of breast cancer cells, reducing TNF-induced activation of the proapoptotic ASK1–JNK axis, simultaneously promoting activation and of proinvasive NFκB transcription factor. (B) Mutp53 inhibitory action on DAB2IP promotes insulin-induced activation of the PI3K–Akt pathway, enhancing cell proliferation and invasion in hormone-independent breast and prostate cancers. (C) Mutp53 binds the AMPKα subunit and inhibits AMPK activation upon energy stress. This leads to increased anabolic growth of tumor cells and cancer progression. (D) Mutp53 binds the monomeric GTPase Rac1, protecting it from SENP1-mediated de-SUMOylation. SUMOylated Rac1 is more active, sustaining tumor growth and dissemination.
